EC 1.1.1.46: L-arabinose 1-dehydrogenase

Class: Oxidoreductases (EC 1.-.-.-) > Acting on the CH-OH group of donors (EC 1.1.-.-) > With NAD(+) or NADP(+) as acceptor (EC 1.1.1.-)
Reaction catalysed:
- alpha-L-arabinopyanose + NAD(+) = L-arabinono-1,4-lactone + NADH + H(+)
Rhea reactions: alpha-L-arabinopyanose + NAD(+) = L-arabinono-1,4-lactone + NADH + H(+) (RHEA:17925)
